Chorismate biosynthesis in Lactiplantibacillus plantarum
Subsystem of Ankrah2021 - Genome scale metabolic model of Drosophila gut microbe Lactobacillus plantarum (BioModels MODEL2002040006), a genome-scale metabolic model of Lactiplantibacillus plantarum. It holds 7 reactions and 11 genes.

1. 3-deoxy-D-arabino-heptulosonate 7-phosphate synthetase (DDPA), EC 2.5.1.54
   D-Erythrose 4-phosphate + H2O + Phosphoenolpyruvate → 2-Dehydro-3-deoxy-D-arabino-heptonate 7-phosphate + Phosphate  (cytoplasm)
   Genes: LpDm1_1140

2. 3-dehydroquinate synthase (DHQS), EC 4.2.3.4
   2-Dehydro-3-deoxy-D-arabino-heptonate 7-phosphate → 3-Dehydroquinate + Phosphate  (cytoplasm)
   Genes: LpDm1_1139

3. 3-dehydroquinate dehydratase, irreversible (DHQTi), EC 4.2.1.10
   3-Dehydroquinate → 3-Dehydroshikimate + H2O  (cytoplasm)
   Genes: LpDm1_1045 or LpDm1_0550

4. Shikimate dehydrogenase (SHK3Dr), EC 1.1.1.25
   3-Dehydroshikimate + H+ + NADPH ⇌ NADP+ + Shikimate  (cytoplasm)
   Genes: LpDm1_1040 or LpDm1_1041 or LpDm1_1044 or LpDm1_1141

5. Shikimate kinase (SHKK), EC 2.7.1.71
   ATP + Shikimate → ADP + H+ + Shikimate 5-phosphate  (cytoplasm)
   Genes: LpDm1_0261

6. 3-phosphoshikimate 1-carboxyvinyltransferase (PSCVT), EC 2.5.1.19
   Phosphoenolpyruvate + Shikimate 5-phosphate ⇌ 5-O-(1-Carboxyvinyl)-3-phosphoshikimate + Phosphate  (cytoplasm)
   Genes: LpDm1_0263

7. Chorismate synthase (CHORS), EC 4.2.3.5
   5-O-(1-Carboxyvinyl)-3-phosphoshikimate → chorismate + Phosphate  (cytoplasm)
   Genes: LpDm1_0265